Reaction: tyramine [side 1] = tyramine [side 2]
Mass and charge balanced. Transport between compartments.
Compounds:
- tyramine (MNXM603; chebi:327995), C8H12NO, charge 1, SMILES [NH3+]CCC1=CC=C(O)C=C1

The same reaction in each source database:
- BiGG: Tyramine [model boundary] = Tyramine [cytosol]
- BiGG: Tyramine [model boundary] = Tyramine [extracellular]
- BiGG: Tyramine [extracellular] = Tyramine [cytosol]
- BiGG: Tyramine [periplasm] = Tyramine [extracellular]
- Rhea: tyramine(in) = tyramine(out)
- ModelSEED: Tyramine [inside] = Tyramine [outside]
- VMH: Tyramine [cytosol] => Tyramine [extracellular]
- VMH: Tyramine [extracellular] => Tyramine [periplasm]

Names: DM tym; Tyramine exchange; Tyraminium Transport, Cytosol; Tyramine transport via diffusion (extracellular to periplasm); tyramine transport via diffusion (extracellular to periplasm); TYMtex; tyramine transport via diffusion

Source identifiers: BiGG DM_tym_c, BiGG EX_tym_e, BiGG TYMte, BiGG TYMtex, Rhea 74783, ModelSEED rxn09335, VMH TYMte, VMH TYMtex
MetaNetX MNXR104985
